Proteomic and phosphoproteomic profiling of shammah induced signaling in oral keratinocytes
Proteomic and phosphoproteomic profiling of shammah induced signaling in oral keratinocytes. Shankargouda Patil, et al. Sci Rep. 2021;11:9397. PMC8087671, F2

Chronic treatment with shammah induces signaling associated with extracellular matrix and peroxisomal biogenesis. Kyoto Encyclopedia of Genes and Genomes (KEGG)pathway analysis of overexpressed and/or hyperphosphorylated proteins (a) overexpressed and/or hyperphosphorylated proteins showed enrichment of peroxisome mediated long chain fatty acid oxidation and (b) enrichment of proteins in extracellular matrix organization (ECM). Proteins color coded in red are enriched in our dataset.

Text mining of the figure suggests these Homo sapiens genes: CHAD, AMACR, DBP, BAAT, PHYH, PEX16, PEX3, ACAA1, PEX5, PEX6, PEX1, PEX26, PXMP4, MPV17, PXMP2, VTN, FRAS1, FREM2, FREM1, NUDT7, NUDT12, DAO, NUDT19, AGT, PECR, DDO, CROT, CRAT, MLYCD, PEX2, PEX10, PEX12, MVK, PMVK, PIPOX, HMGCL, PAOX, AGPS, PTS, PEX7, VWF, DMP1, DSP, PEX14, PEX13, CAT, PRDX1, PRDX5, EPHX2, GSTK1, XDH, DHRS4, CD44, CD36, CD47
